Organism: Shewanella baltica (strain OS155 / ATCC BAA-1091)

Sub-pathway: agmatine from L-arginine
Step 1 of 1: Biosynthetic arginine decarboxylase, gene speA (Sbal_1768), UniProt A3D3G2, EC 4.1.1.19
  L-arginine + H(+) = agmatine + CO2 [RHEA:17641]
  Cofactors: Mg(2+), pyridoxal 5'-phosphate
  Function: Catalyzes the biosynthesis of agmatine from arginine.
  Evidence for the pathway: by sequence model

Pathway: agmatine biosynthesis (amine and polyamine biosynthesis) in Shewanella baltica (strain OS155 / ATCC BAA-1091).
